L-tyrosine isonitrile synthase
Rhea reaction RHEA:45732

Enzyme classification: EC 4.1.99.24, L-tyrosine isonitrile synthase
Equation: D-ribulose 5-phosphate + L-tyrosine = (2S)-3-(4-hydroxyphenyl)-2-isocyanopropanoate + hydroxyacetone + formaldehyde + phosphate + H2O + H(+)
Left side:
- D-ribulose 5-phosphate [D-ribulose 5-phosphate(2−)]: CHEBI:58121; formula C5H9O8P, charge -2; SMILES O=C(CO)[C@H](O)[C@H](O)COP(=O)([O-])[O-]
- L-tyrosine [L-tyrosine zwitterion]: CHEBI:58315; formula C9H11NO3, charge 0; SMILES [NH3+][C@@H](Cc1ccc(O)cc1)C(=O)[O-]
Right side:
- (2S)-3-(4-hydroxyphenyl)-2-isocyanopropanoate: CHEBI:140647; formula C10H8NO3, charge -1; SMILES [C-]#[N+][C@@H](Cc1ccc(O)cc1)C(=O)[O-]
- hydroxyacetone: CHEBI:27957; formula C3H6O2, charge 0; SMILES CC(=O)CO
- formaldehyde: CHEBI:16842; formula CH2O, charge 0; SMILES C=O
- phosphate [hydrogenphosphate]: CHEBI:43474; formula HO4P, charge -2; SMILES O=P([O-])([O-])O
- H2O [water]: CHEBI:15377; formula H2O, charge 0; SMILES O
- H(+) [hydron]: CHEBI:15378; formula H, charge 1; SMILES [H+]
Reaction SMILES (left to right): O=C(CO)[C@H](O)[C@H](O)COP(=O)([O-])[O-].[NH3+][C@@H](CC1=CC=C(O)C=C1)C(=O)[O-]>>[C-]#[N+][C@@H](CC1=CC=C(O)C=C1)C(=O)[O-].CC(=O)CO.[H]C([H])=O.O=P([O-])([O-])O.[H]O[H].[H+]
Status: approved, chemically balanced.
Cross-references: MetaCyc RXN-19261

Enzymes curated in Swiss-Prot (2 proteins, 2 organisms):
- Pseudomonas aeruginosa (strain ATCC 15692 / DSM 22644 / CIP 104116 / JCM 14847 / LMG 12228 / 1C / PRS 101 / PAO1): pvcA, L-tyrosine isonitrile synthase (Q9I1L5; physiological direction left-to-right; curator inference; PMID:18824174)
- Xenorhabdus nematophila (strain ATCC 19061 / DSM 3370 / CCUG 14189 / LMG 1036 / NCIMB 9965 / AN6): pvcA, L-tyrosine isonitrile synthase (D3V9Q4; physiological direction left-to-right; curator inference; PMID:22711807, PMID:28212039)

Literature: PMID:18824174, PMID:28212039, PMID:18689486
